# F10-SERPIN5A complex

Organism: Homo sapiens
Source: CORUM
Cell line: in vitro
Purification: comigration in gel electrophoresis
Reference: PMID 6323392

Protein C inhibitor (SERPINA5) isolated from human plasma inhibits thrombin, factor Xa (F10), trypsin and chymotrypsin as well as activated protein C.

Subunits (2):
- SERPINA5 (serpin family A member 5): Plasma serine protease inhibitor
- F10 (coagulation factor X): Coagulation factor X

Synonyms: Xa-PCI complex
Functions: blood coagulation
